Exchange/demand reaction in Homo sapiens (part 1 of 2)
Subsystem of Recon3D flux-consistent model, a genome-scale metabolic model of Homo sapiens, version 3.01. It holds 1787 reactions and 3 genes.

1. Generic Human Biomass Reaction (biomass_reaction)
   20.6508 Water [cytosol] + 20.7045 Adenosine Triphosphate [cytosol] + 0.385872 L-Glutamate [cytosol] + 0.352607 L-Aspartate [cytosol] + 0.036117 Guanosine-5'-Triphosphate [cytosol] + 0.505626 L-Alanine [cytosol] + 0.279425 L-Asparagine [cytosol] + 0.046571 L-Cysteine [cytosol] + 0.325996 L-Glutamine [cytosol] + 0.538891 Glycine [cytosol] + 0.392525 L-Serine [cytosol] + 0.31269 L-Threonine [cytosol] + 0.592114 L-Lysine [cytosol] + 0.35926 L-Arginine [cytosol] + 0.153018 L-Methionine [cytosol] + 0.023315 1-Phosphatidyl-1D-Myo-Inositol [cytosol] + 0.039036 Cytidine-5'-Triphosphate [cytosol] + 0.154463 Phosphatidylcholine [cytosol] + 0.055374 Phosphatidylethanolamine [cytosol] + 0.020401 Cholesterol [cytosol] + 0.002914 Phosphatidylglycerol [cytosol] + 0.011658 Cardiolipin [cytosol] + 0.009898 Deoxyguanosine-5'-Triphosphate [nucleus] + 0.009442 Deoxycytidine-5'-Triphosphate [nucleus] + 0.013183 Deoxyadenosine Triphosphate [nucleus] + 0.053446 Uridine-5'-TrIphosphate [cytosol] + 0.013091 Deoxythymidine-5'-Triphosphate [nucleus] + 0.275194 D-Glucose 6-Phosphate [cytosol] + 0.126406 L-Histidine [cytosol] + 0.159671 L-Tyrosine [cytosol] + 0.286078 L-Isoleucine [cytosol] + 0.545544 L-Leucine [cytosol] + 0.013306 L-Tryptophan [cytosol] + 0.259466 L-Phenylalanine [cytosol] + 0.412484 L-Proline [cytosol] + 0.005829 Phosphatidylserine [cytosol] + 0.017486 Sphingomyelin [cytosol] + 0.352607 L-Valine [cytosol] -> 20.6508 Proton [cytosol] + 20.6508 Adenosine Diphosphate [cytosol] + 20.6508 Orthophosphate [cytosol]

2. Biomass maintenance reaction without replication precursors (biomass_maintenance)
   20.6508 Water + 20.7045 Adenosine Triphosphate + 0.38587 L-Glutamate + 0.35261 L-Aspartate + 0.036117 Guanosine-5'-Triphosphate + 0.50563 L-Alanine + 0.27942 L-Asparagine + 0.046571 L-Cysteine + 0.326 L-Glutamine + 0.53889 Glycine + 0.39253 L-Serine + 0.31269 L-Threonine + 0.59211 L-Lysine + 0.35926 L-Arginine + 0.15302 L-Methionine + 0.023315 1-Phosphatidyl-1D-Myo-Inositol + 0.039036 Cytidine-5'-Triphosphate + 0.15446 Phosphatidylcholine + 0.055374 Phosphatidylethanolamine + 0.020401 Cholesterol + 0.002914 Phosphatidylglycerol + 0.011658 Cardiolipin + 0.053446 Uridine-5'-TrIphosphate + 0.27519 D-Glucose 6-Phosphate + 0.12641 L-Histidine + 0.15967 L-Tyrosine + 0.28608 L-Isoleucine + 0.54554 L-Leucine + 0.013306 L-Tryptophan + 0.25947 L-Phenylalanine + 0.41248 L-Proline + 0.005829 Phosphatidylserine + 0.017486 Sphingomyelin + 0.35261 L-Valine -> 20.6508 Proton + 20.6508 Adenosine Diphosphate + 20.6508 Orthophosphate  (cytosol)

3. Biomass maintenance reaction without replication, transcription, and translation precursors (biomass_maintenance_noTrTr)
   20.6508 Water + 20.7045 Adenosine Triphosphate + 0.023315 1-Phosphatidyl-1D-Myo-Inositol + 0.15446 Phosphatidylcholine + 0.055374 Phosphatidylethanolamine + 0.020401 Cholesterol + 0.002914 Phosphatidylglycerol + 0.011658 Cardiolipin + 0.27519 D-Glucose 6-Phosphate + 0.005829 Phosphatidylserine + 0.017486 Sphingomyelin -> 20.6508 Proton + 20.6508 Adenosine Diphosphate + 20.6508 Orthophosphate  (cytosol)

4. Transport of Myo-Inositol 1-Phosphate, Proton Symport (MI1Pt)
   Proton [extracellular space] + 1D-Myo-Inositol 1-Phosphate [extracellular space] <-> Proton [cytosol] + 1D-Myo-Inositol 1-Phosphate [cytosol]
   Evidence: PMID 8145081
   Note: These results demonstrate the inhibitory influence of IP3-IP6 on the uptake and transport of Fe and Zn and suport the usefulnes of the Caco-2 human cel line as an apropriate model for evaluating the efects of specifc dietary factors on trace metal bioavailabilty.

5. Demand for ATP, Cytosolic (DM_atp_c_)
   Water + Adenosine Triphosphate -> Proton + Adenosine Diphosphate + Orthophosphate  (cytosol)

6. Alkaline Ceramidase 1 (Acer1) Or Alkaline Ceramidase 3 (Acer3) (ACER12r)
   Water + Dihydroceramide -> Sphinganine + R Total  (endoplasmic reticulum)
   Genes: ACER1 or ACER3

7. Alkaline Ceramidase 2 (Acer2) Or Alkaline Ceramidase 3 (Acer3) (ACER21g)
   Water + N-Acylsphingosine -> R Total + Sphingosine  (Golgi apparatus)
   Genes: ACER2 or ACER3

Boundary reactions, nucleus, leaves the system: 13-Cis-Oxo-Retinoic Acid; 13-Cis-Retinoate; Deoxyadenosine Triphosphate; Deoxycytidine-5'-Triphosphate; Deoxyguanosine-5'-Triphosphate; Deoxythymidine-5'-Triphosphate; 4 Hydroxy Retinoic Acid; 4-Oxo-13-Cis-Retinoate; Calcitriol; 4-Aminobutanoate; Iinosine-5'-Triphosphate; (2S,3R)-2-Azaniumyl-3-Hydroxyoctadecyl Phosphate; Sphingosine 1-Phosphate; Ganglioside Gm1; Gda1 Hs; 1-Phosphatidyl-1D-Myo-Inositol 3,5-Bisphosphate; All-Trans-Retinoate; 15S-Hydroperoxyeicosatetraenoate; Biotin.

Boundary reactions, lysosome, leaves the system: Protein Asparagine; Protein-Linked Serine Or Threonine Residue (O-Glycosylation Site); Protein-Linked Serine Residue (Glycosaminoglycan Attachment Site); Gd3.

Boundary reactions, cytosol, leaves the system: Alpha-Tocotrienol; Beta-Tocopherol; 2-Keto-3-Deoxy-D-Glycero-D-Galactononic Acid; Melanin; Spermine; (+)-Gama-Tocopherol; Taurine; L-Cystine; Anthranilate; Folate; Nicotinamide; (R)-Pantothenate; L-Ascorbate; Potassium; Phosphatidylethanolamine; Adenosine-5'-Diphosphate-D-Ribose 2-Phosphate; 2-Oxoglutarate; Band Membrane Protein (Methylated, Universal, Erythrocyte -> 2.1,3,4.1); Formate; 1D-Myo-Inositol 1,3,4,5-Tetrakisphosphate; 1D-Myo-Inositol 1,3,4-Trisphosphate; 1D-Myo-Inositol 1,4,5-Trisphosphate; (1R,2R,3R,4R,5R,6S)-2,3,5,6-Tetrahydroxy-4-(Phosphonatooxy)Cyclohexyl Phosphate; Phosphatidylcholine; Menaquinone-10; Menaquinone-11; Menaquinone-7; Menaquinone-8; Menaquinone-9; D-Galactosamine; N-Acetylmethionine; Myelin Sheath; Nitrite; Tachysterol 3; 6-Hydroxydopamine-Quinone; Phytosphingosine-1-Phosphate; Phosphocreatine; Sodium; 2-Hydroxyhexadecanal; 12-Dehydrocholic acid; 12-Oxodeoxycholic acid; 12oxo-3alpha,7alpha-Dihydroxy-5beta-cholan-24-oic acid; 3-Dehydrochenodeoxychollyc acid; 7oxo-3alpha-hydroxy-5beta-cholan-24-oic acid; 3-Dehydrocholic acid; 3oxo-7alpha,12alpha-Dihydroxy-5beta-cholan-24-oic acid; 3-dehydro-Deoxycholate; 3-dehydro-Lithocholate; 7-Dehydrochenodeoxycholic acid; 7oxo-3alpha-hydroxy-5beta-cholan-24-oic acid; 7-Dehydrocholic acid; 7-Oxodeoxycholic acid; 7oxo-3alpha,12alpha-Dihydroxy-5beta-cholan-24-oic acid; Cholic acid-24glucuronide, CA-24G; Cholic acid 3-sulfate; Chenodeoxycholic acid-24glucuronide, CDCA-24G; Chenodeoxycholic acid-3glucuronide, CDCA-3G; Coprostanol; Deoxycholic acid-24glucuronide, CDA-24G; Deoxycholic acid-3glucuronide, CDA-3G; Deoxycholic acid 3-sulfate; Glycocholic acid 3-sulfate; Glycochenodeoxycholic acid 3-sulfate; Glycodeoxycholic acid 3-sulfate; Glycoursodeoxycholic acid 3-sulfate; Hyocholic acid-24glucuronide, HCA-24G; Hyocholic acid-6glucuronide, HCA-6G; Hyodeoxycholic acid-24glucuronide, HDCA-24G; Hyodeoxycholic acid-6glucuronide, HDCA-6G; Hyocholic acid; gamma-Muricholate; Isochenodeoxycholic acid; 3beta,7alpha-Dihydroxy-5beta-cholanic acid; Isochenodeoxycholic acid; 3beta,7alpha,12alpha-Trihydroxy-5beta-cholanic acid; Lithocholic acid-24glucuronide, CDCA-24G; Lithocholic acid-3glucuronide, CDCA-3G; Lithocholic acid 3-sulfate; Taurocholic acid 3-sulfate; Taurochenodeoxycholic acid 3-sulfate; Taurodeoxycholic acid 3-sulfate; Taurohyocholic acid; N-(3alpha,6alpha,7alpha-Trihydroxy-5beta-cholan-24-oyl)taurine; Tauroursodeoxycholic acid 3-sulfate; Ursocholic acid; 3alpha,7beta,12alpha-Trihydroxy-5beta-cholan-24-oic acid; 3alpha,7beta,12alpha-Trihydroxy-5beta-cholanic acid; 7beta-Hydroxyisocholic acid; 7-Epicholic acid; Ursodeoxycholic acid 3-sulfate; 5-S-Glutathionyl-L-Dopa; 5-S-Cysteinyldopa; 4-S-Glutathionyl-5,6-Dihydroxyindoline; 5,6-Indolequinone-2-Carboxylate; Indole-5,6-Quinone; 5-S-Cysteinyldopamine; 5-S-Glutathionyl-Dopamine; Dopaminochrome; 4-Aminobutanoate; Dopamine; Serotonin; Adrenaline; Acetylcholine; Histamine; Kynurenic Acid; Norepinephrine; Tyramine; L-Kynurenine.

Boundary reactions, Golgi apparatus, leaves the system: Core 5; Core 7; Core 8; Disialyl-T Antigen; GlcNac-Alpha-1,4-Core 2; ((N-Acetyl-D-Glucosaminyl)5-(Alpha-D-Mannosyl)2-Beta-D-Mannosyl-Diacetylchitobiosyl)-L-Asparagine (Protein); Sialyl-Tn Antigen; T-Antigen (Core 1); Gd3; Potassium; Sodium.

Boundary reactions, mitochondrion, leaves the system: Deoxyadenosine Triphosphate; Deoxycytidine-5'-Triphosphate; Deoxyguanosine-5'-Triphosphate; Deoxythymidine-5'-Triphosphate; Trans-4-Hydroxy-L-Proline; Gd3; Thiamin; Cob(Ii)Alamin; 1-Alpha,24R,25-Trihydroxyvitamin D2; Biotin.

Boundary reactions, endoplasmic reticulum, leaves the system: Deacylated-(Phosphoethanolaminyl-Dimannosyl),(Phosphoethanolaminyl)-Mannosyl-Glucosaminyl-Acylphosphatidylinositol; Deacylated-Glycophosphatidylinositol (Gpi)-Anchored Protein; Ethanolamine Phosphate; Glycophosphatidylinositol (Gpi) Signal Sequence (C-Terminal Peptide); M3Gacpail Prot Heparan Sulfate; ({[(mannosyl),(phosphoethanolaminyl)]-dimannosyl},{phosphoethanolaminyl})-mannosyl-glucosaminyl-acylphosphatidylinositol-Protein (M4B); 5(S)-Hydroperoxyeicosatetraenoic Acid; Phosphatidylethanolamine; Palmitoyl Coenzyme A (N-C16:0 Coenzyme A); Sodium; 15S-Hydroperoxyeicosatetraenoate.

Boundary reactions, extracellular space, both ways: 10-Formyltetrahydrofolate; 10-Formyltetrahydrofolate-[Glu](5); 10-Formyltetrahydrofolate-[Glu](6); 10-Formyltetrahydrofolate-[Glu](7); Fatty Acid 11-Cis-Retinol; 13-Cis-Retinoyl Glucuronide; 1 Acyl Phosphoglycerol; 24R,25-Dihyoxyvitamin D2; (24R)-24,25-Dihydroxycalciol; 2-Hydroxy-4-Nitrophenolate; 25-Hydroxyvitamin D2; Calcidiol; 2-Hydroxybutyrate; 2-Methylcitrate; 3,4-Dihydroxyphenylethyleneglycol; L-Dopa; 3,5-Cyclic Guanosine Monophosphate; (S)-3-Aminoisobutyric Acid; D-3-Amino-Isobutanoate; 3-Methylimidazoleacetic Acid; 4-Hydroxy Debrisoquine; 4-Hydroxyphenylacetate; 4-Methylpentanal; 4-Hydroxy Tolbutamide; 4-Nitrophenolate; 4-Nitrophenyl Sulfate; 4-Pyridoxate; 17Beta-Hydroxy-5Alpha-Androstan-3-One; 5Alpha-Dihydrotestosterone Glucuronide; 5Alpha-Dihydrotestosterone Sulfate; Pentaglutamyl Folate (Dhf); 5-Formyltetrahydrofolate; 5-Hydroxy Omeprazole; 5-Hydroxy-L-Tryptophan; 5-Methyltetrahydrofolate; Pentaglutamyl Folate (Thf); Hexaglutamyl Folate (Dhf); 6-Beta-Hydroxy Testosterone; Hexaglutamyl Folate (Thf); Heptaglutamyl Folate (Dhf); Heptaglutamyl Folate (Thf); Fatty Acid 9-Cis-Retinol; L-Arabinitol; Acetone; Type Iiia Glycolipid; Type Iiiab; Acetylcholine; Sialyl-(1,3)-Sialyl-(2,6)-Galactosylgloboside; Salyl-(2,3)-Sialyl-(2,6)-Galactosylgloboside; 3',8'-LD1; Disialyl-Galactosylgloboside; Vi3Neuac-Nlc6Cer; Adenosine Diphosphate; Adenosine-5'-Diphosphate-D-Ribose 2-Phosphate; Adrenic Acid; Adrenaline; Aflatoxin B1; 3Alpha-Hydroxy-5Beta-Androstan-17-One 3-Glucosiduronic Acid; 1-Alkyl 2-Lysoglycerol 3-Phosphocholine; Beta-Alanine; D-Alanine; Aldosterone; Adenosine Monophosphate; Androsterone; Androsterone 3-Glucosiduronic Acid; Antipyrine; Alpha-Pinene Oxide; (+)-Alpha-Pinene; (20S)-20-Hydroxypregn-4-En-3-One; Aquacob(III)Alamin; Arachidic Acid; Arachidonate; L-Ascorbate; D-Aspartate; Adenosine Triphosphate; (+)-Alpha-Tocopherol; Alpha-Tocotrienol; (R)-3-Hydroxybutyrate; Bis(Beta-Glucosyluronate)Bilirubin; Mono(Glucosyluronic Acid)Bilirubin; Bilirubin; Biocytin; Beta-Tocopherol; 3,5-Cyclic Adenosine Monophosphate; Beta-Carotene; (-)-Trans-Carveol; Choline; Cholate; Cholesterol; Chitin; Docosapentaenoic Acid; Cytidine 5'-Monophosphate; Carbon Monoxide; Coumarin; Creatine; Ceramide 1-Phosphate; L-Carnitine; Cortisol; Corticosterone; Cervonic Acid, C22:6 N-3; Chondroitin Sulfate A (GalNac4S-Glca) Proteoglycan; Chondroitin Sulfate B / Dermatan Sulfate (Idoa2S-GalNac4S) Proteoglycan; Chondroitin Sulfate C (GalNac6S-Glca) Proteoglycan; Chondroitin Sulfate D (GlcNac6S-Glca2S) Proteoglycan; Chondroitin Sulfate E (GalNac4,6Dis-Glca) Proteoglycan; Hydrogen Cyanide; Diglyceride; (4Z,7Z,10Z,13Z,16Z)-Docosa-4,7,10,13,16-Pentaenoic Acid; Debrisoquine; Glycochenodeoxycholate; Dehydroascorbide; 3Beta-Hydroxyandrost-5-En-17-One 3-Sulfate; 7,8-Dihydrofolate; Digalactosylceramidesulfate; Dihomo-Gamma-Linolenate; Demethylated Antipyrine; 2,6 Dimethylheptanoyl Carnitine; Dopamine; Dopamine 3-O-Sulfate; Aflatoxin B1 Exo-8,9-Epoxide; Ebastine; Hydroxylated Ebastine; Omega-3-Arachidonic Acid; (9E)-Octadecenoic Acid; Estradiol; 17Beta-Estradiol 3-Glucosiduronic Acid; 16-Glucuronide-Estriol; Estrone 3-Glucosiduronic Acid; Estrone 3-Sulfate; Iii3Fuc-Nlc6Cer; Lea Glycolipid; (Gal)2 (GalNac)1 (Glc)1 (GlcNac)1 (LFuc)2 (Cer)1; Iv3-A-Neuac,Iii3-A-Fuc-Nlc4Cer; Iv3-A-Neu5Ac,Iii4-A-Fuc-Lc4Cer; Ley Glycolipid; V3Fuc,Iii3Fuc-Nlc6Cer; (Gal)4 (Glc)1 (GlcNac)3 (LFuc)3 (Cer)1; (Gal)3 (Glc)1 (GlcNac)2 (LFuc)3 (Cer)1; Leb Glycolipid; Lacto-N-Fucopentaosyl Iii Ceramide; (Gal)3 (Glc)1 (GlcNac)1 (LFuc)2 (Cer)1; Fucosyl Galactosylgloboside; L-Fucose; Gal-GlcNac-Gal Globoside; (Gal)3 (Glc)1 (GlcNac)1 (LFuc)1 (Cer)1; (Gal)4 (Glc)1 (GlcNac)2 (LFuc)1 (Cer)1; (Gal)6 (Glc)1 (GlcNac)3 (LFuc)2 (Cer)1; Gal-Gal-Gal-Gal-Gal-Glc-Cer; Globoside; Glycocholate.

Boundary reactions, extracellular space, both ways: Gd1Beta; Gd1C; Guanosine-5'-Diphosphate; 5-L-Glutamyl-L-Alanine; (S)-Glycerate; Glycogen, Structure 2 (Glycogenin-1,6-{7[1,4-Glc], 4[1,4-Glc]}); Glycogen, Structure 4 (Glycogenin-1,6-{2[1,4-Glc], [1,4-Glc]}); Glycogen, Structure 5 (Glycogenin-2[1,4-Glc]); Guanosine-5'-Monophosphate; Gp1C; Gp1C Alpha; Gq1B; Gq1Balpha; Guanosine; Gt1A; Glutathione Disulfide (Oxidized Glutathione); Reduced Glutathione; Guanosine-5'-Triphosphate; Hydrogen Peroxide; Hyaluronan; Hyaluronan Biosynthesis, Precursor 1; Bicarbonate; Umbelliferone; Hexadecanoate (N-C16:0); Hexadecenoate (N-C16:1); 4-Hydroxyestradiol; Cerotic Acid; Histamine; L-Homoserine; Margaric Acid; Heparan Sulfate Proteoglycan; 6 Alpha Hydroxy Taxol/ 6 Alpha Hydroxy Paclitaxel; Iodide; Inosine-5'-Diphosphate; Inosine-5'-Monophosphate; Myo-Inositol; Keratan Sulfate I; Keratan Sulfate I, Degradation Product 1; Keratan Sulfate Ii (Core 2-Linked); Keratan Sulfate Ii (Core 4-Linked); (R)-Lactate; L-Cystine; Leukotriene A4; Leukotriene B4; Leukotriene C4; Leukotriene D4; Leukotriene E4; Leukotriene F4; Lignocerate; Limonene; Lipoate; Linoelaidic Acid (All Trans C18:2); Linoleate; Alpha-Linolenate; Gamma-Linolenate; 1-Acyl-Sn-Glycero-3-Phosphocholine; Monoacylglycerol 2; Methanol; 3-Mercaptolactate-Cysteine Disulfide; Methylglyoxal; N-Acetyl-Beta-D-Glucosaminyl-1,2-Alpha-D-Mannosyl-1,3-(N-Acetyl-Beta-D-Glucosaminyl-1,2-Alpha-D-Mannosyl-1,6)-(N-Acetyl-Beta-D-Glucosaminyl-1,4)-Beta-D-Mannosyl-1,4-N-Acetyl-Beta-D-Glucosaminyl-R; Nicotinamide Adenine Dinucleotide; Nicotinamide Adenine Dinucleotide Phosphate; Nicotinamide; Nifedipine; Nitric Oxide; Naphthalene; Norepinephrine; Sulfate Derivative Of Norepinephrine; Nervonic Acid; Superoxide; 9-O-Acetylated Gd3; 9-O-Acetylated Gt3; Octadecanoate (N-C18:0); Octadecenoate (N-C18:1); Octanoate (N-C8:0); Omeprazole; Naphthalene Epoxide; Oxalate; 1-Alkyl 2-Acteylglycerol 3-Phosphocholine; Phosphatidylcholine; Phosphatidylethanolamine; Peptidyl-L-Lysine; Perillyl Alcohol; Phosphatidylglycerol; (2S)-4-Carbamoyl-2-(2-Phenylacetamido)Butanoate; Phylloquinone; Phytanate; Progesterone; Prostaglandin D2; Prostaglandin E1; Prostaglandin E2; Prostaglandin F2Alpha; Phosphatidylserine; Pentadecanoic Acid; D-Ribitol; Fatty Acid Retinol; Retinol; 9-Cis-Retinol; 11-Cis-Retinol; All-Trans-Retinoate; Retinoyl Glucuronide; R Total; R Total 2 Position; R Total 3 Position; Pa6; De-Fuc Form Of Pa6; Sarcosine; (S)-3-Sulfonatolactate; Sphingosylphosphorylcholine; (2S,3R)-2-Azaniumyl-3-Hydroxyoctadecyl Phosphate; Sphingosine 1-Phosphate; Serotonin; Starch, Structure 1 (1,6-{7[1,4-Glc], 4[1,4-Glc]}); Starch, Structure 2 (1,6-{2[1,4-Glc], [1,4-Glc]}); Stearidonic Acid C18:4, N-3; Triglyceride; D-Tagatose; Paclitaxel; Taurocholic acid; Thiocyanate; Taurochenodeoxycholate; 6Z,9Z,12Z,15Z,18Z,21Z-Tetracosahexaenoic Acid; 9Z,12Z,15Z,18Z,21Z-Tetracosapentaenoic Acid; 6Z,9Z,12Z,15Z,18Z-Tetracosapentaenoic Acid; 9Z,12Z,15Z,18Z-Tetracosatetraenoic Acid; 5,6,7,8-Tetrahydrofolate; Thiamin Monophosphate; Thiamine-Triphosphate; Thymine; L-Thyroxine; Timnodonic Acid C20:5, N-3; Tolbutamide; 3,3,5-Triiodo-L-Thyronine; Triiodothyronine Sulfate; Testosterone; Testosterone 3-Glucosiduronic Acid; Testosterone Sulfate; Thiosulfate; Tetradecanoic Acid; Thromboxane A2; Tyramine O-Sulfate; Tyr-194 Of Apo-Glycogenin Protein (Primer For Glycogen Synthesis); Uridine Diphosphate; Uridine-5'-Monophosphate; Urate; Uridine-5'-TrIphosphate; Vaccenic Acid; Calciol; Omega Hydroxy Dodecanoate (N-C12:0).

Boundary reactions, extracellular space, both ways: Omega Hydroxy Hexadecanoate (N-C16:0); W Hydroxy Testosterone; Omega Hydroxy Tetradecanoate (N-C14:0); Cholesterol Ester; Cholesterol Ester; (24S)-7Alpha,24-Dihydroxycholesterol; 7Alpha,25-Dihydroxycholesterol; 7Alpha,27-Dihydroxycholesterol; Xylitol; (+)-Gama-Tocopherol; 4-Aminobutanal; N-Acetyl-D-Mannosamine; 7,8-Dihydroneopterin 3-Triphosphate; Cytidine-5'-Triphosphate; Dgmp; Deoxyguanosine-5'-Triphosphate; Glycerone; Dihydroxyacetone Phosphate; Deoxythymidine-5'-Phosphate; Deoxythymidine-5'-Triphosphate; Flavin Adenine Dinucleotide Oxidized; Formaldehyde; D-Glucose 1-Phosphate; Isomaltose, Brachiose; Hydrosulfide; 4-Nitrophenyl-Phosphate; Dihydroneopterin; 3-Keto-Beta-D-Galactose; Lactose-6P; Galactosylglycerol; 3-Ketolactose; Gamma-Glutamyl-Beta-Cyanoalanine; Uroporphyrinogeni; Coproporphyrinogen I; Gamma-Glutamyl-3-Aminopropiononitrile; Gm2-Pool; Gm1-Pool; Iinosine-5'-Triphosphate; Orotate; 5-Phospho-Alpha-D-Ribose 1-Diphosphate; Pyridoxal 5-Phosphate; Uridine-5'-Diphosphate-Glucose; Sulfite; Spermine; Prostaglandin H2; Prostaglandin I2; Cytidine-5'-DIphosphate; Deoxythymidine-5'-Diphosphate; L-3-Cyanoalanine; Apoa1; L-Citrulline; Xanthurenic Acid; Chitobiose; Chenodeoxycholate; Taurolithocholate; Glycolithocholate; Tauroursodeoxycholate; Glycoursodeoxycholate; Sulfochenodeoxycholate; Lithocholate; Ursodeoxycholate; Sulfoglycolithocholate; Sulfotaurolithocholate; 3,3',5'-Triiodothyronine; 9S,11,15S-Trihydroxy-Thromboxa-5Z,13E-Dien-1-Oic Acid; Prostaglandin-A1; Prostaglandin-A2; Prostaglandin-B1; Prostaglandin-B2; Prostaglandin-C1; Prostaglandin-C2; Prostaglandin-E3; Prostaglandin-G2; Malonyl Coenzyme A; Arachidoyl Coenzyme A; Coenzyme A; 3-Oxodocosanoyl Coenzyme A; Spermine Monoaldehyde; Spermidine Monoaldehyde 2; Spermidine Dialdehyde; Spermine Dialdehyde; Spermidine Monoaldehyde 1; Maltopentaose; Beta-Casomorphin; Beta-Casomorphin (1-6); Neocasomorphin; Neocasomorphin (1-5); Apelin-13; Apelin (1-12); Maltoheptaose; Maltodecaose; Maltononaose; Cyanosulfurous Acid Anion; Cyanate; 2,3-Cyclic Uridine-5'-Monophosphate; 3-Uridine-5'-Monophosphate; Kinetensin; Kinetensin 1-7; Kinetensin 1-8; Neuromedin N; Neuromedin N (1-4); Kinetensin 1-3; Kinetensin 4-8; N-Acetyl-Seryl-Aspartyl-Lysyl-Proline; N-Acetyl-Seryl-Aspartate; Lysyl-Proline; Hypochlorous Acid; Nitryl Chloride; Gama-Cehc-Glucuronide; Gama-Carboxyethyl-Hydroxychroman; Uridine-5'-Diphosphate-D-Galactose; N-Acylsphingosine; D-Galactosyl-N-Acylsphingosine; Alloxan; Cytidine-5'-Diphosphate-Ethanolamine; 1,2-Diacyl-Sn-Glycerol (Didodecanoyl, N-C12:0); Alpha-Cehc-Glucuronide; 3'-Carboxy-Alpha-Chromanol; (5Z,9E,14Z)-(8Xi,11R,12S)-11,12-Epoxy-8-Hydroxyicosa-5,9,14-Trienoate; 3-Hydroxy Butyryl Carnitine; 3-Hydroxydodecanoylcarnitine; 3-Hydroxydecanoylcarnitine; 3-Hydroxyhexadecenoylcarnitine; 3-Hydroxyhexadecanoylcarnitine; 3-Hydroxy-Isovaleryl Carnitine; 3-Hydroxyoctadecadienoylcarnitine; 3-Hydroxyoctadecanoyl Carnitine; 3-Hydroxy-Octadecenoyl Carnitine; 3-Hydroxy-Tetradecanoyl Carnitine; 3-Hydroxy Tetradecenoyl-7-Carnitine; 3-Hydroxy Trans7,10-Hexadecadienoyl Carnitine; 3-Hydroxy Trans5,8Tetradecadienoyl Carnitine; Decenoyl Carnitine; Decanoyl Carnitine; Sebacoyl Carnitine; Dodecanedioyl Carnitine; Hexadecanedioic Acid Mono-L-Carnitine Ester; Malonyl Carnitine; Butyryl Carnitine; Succinyl Carnitine; Tiglyl Carnitine; Glutaryl Carnitine; Hexanoyl Carnitine; Adipoyl Carnitine; Octenoyl Carnitine; Octanoyl Carnitine; Suberyl Carnitine; Dodecenoyl Carnitine; Lauroyl Carnitine; Decadienoyl Carnitine.

Boundary reactions, extracellular space, both ways: 13-Docosenoate; Docosanoic Acid; Docosanedioicacid; Isovaleryl Carnitine; Tetradecadienoyl Carnitine; Tetradecenoyl Carnitine; Trans-4-Hydroxy-L-Proline; D-Alanyl-D-Alanine; Beta-Glucans; Carnosine; Deoxycholate; Beta Glucan-Glycocholate Complex; Beta Glucan-Taurocholic Acid Complex; Beta Glucan-Taurodeoxycholic Acid Complex; Glycyl-Glycine; Glycylsarcosine; Gums; Guar Gum-Deoxyxholic Acid Complex; Guar Gum-Glycocholate Complex; Guar Gum-Taurocholic Acid Complex; Leucyl-Glycine; Leucylleucine; Pectin; Pectin-Deoxycholic Acid Complex; Pectin-Glycocholate Complex; Pectin-Taurocholic Acid Complex; Psyllium; Psillium-Glycocholic Acid Complex; Psyllium-Taurocholic Acid Complex; Psyllium-Taurodeoxycholic Acid Complex; S-Sulfo-L-Cysteine; Taurodeoxycholic Acid; Cysteamine; Dephospho Coenzyme A; Flavin Mononucleotide; Hypotaurine; Hydroxide Ion; Pantetheine 4-Phosphate; Pantetheine; Ubiquinone-10; Ubiquinol-10; 3-(4-Hydroxyphenyl)Pyruvate; 3-Methyl-2-Oxobutanoate; 3-Methyl-2-Oxopentanoate; 4-Methyl-2-Oxopentanoate; 5-Methylthioadenosine; 5-Oxoprolinate; S-Adenosyl-L-Homocysteine; 5-Amino-1-(5-Phospho-D-Ribosyl)Imidazole-4-Carboxamide; Anthranilate; N-Carbamoyl-L-Aspartate; L-Iduronate; 2-Phospho-D-Glycerate; 5-Hydroxyindoleacetate; N-Carbamoyl-Beta-Alaninate; Choline Phosphate; Creatinine; L-Cystathionine; Deoxycytidylic Acid; N,N-Dimethylglycine; Ethanolamine Phosphate; Glycerophosphocholine; D-Glyceraldehyde; Guanidinoacetic Acid; L-Homocysteine; Isocitric Acid; Kynurenic Acid; L-2-Aminoadipate; L-Kynurenine; Phosphoenolpyruvate; Quinolinic Acid; Xanthylic Acid; Xanthosine; 3-Phospho-D-Glycerate; 3-Hydroxyanthranilate; Uridine-5'-Diphosphate-Glucuronate; 3-Hydroxy-L-Kynurenine; Nicotinate D-Ribonucleotide; Orotidine 5'-Phosphate; Glycerol 3-Phosphate; L-Arginosuccinic Acid; O-Acetylcarnitine; O-Propanoylcarnitine; 6Z,9Z-Octadecadienoylcarnitine; L-Oleoylcarnitine; O-Octadecanoyl-R-Carnitine; L-Palmitoylcarnitine; Palmitoleoyl-Carnitine; 3-Methyl-Thio-Propionate; 8,9-Epoxyeicosatrienoic Acid; 12-Hydroperoxyeicosa-5,8,10,14-tetraenoate; 15S-Hydroperoxyeicosatetraenoate; 15-Keto-Prostaglandin F2A; 21-Hydroxypregnenolone; 2-Oxoadipate; 3-(4-Hydroxyphenyl)Lactate; 3-Hydroxy-2-Methylpropanoate; 3-Hydroxypropionate; 3-(3-Hydroxy-Phenyl)Propionate Hydroxy Derivative Glucuronide; 3-Methylhistidine; 3-Ureidoisobutyrate; 4-Acetamidobutanoate; 4-(Trimethylammonio)Butanoate; 5,6-Dihydrothymine; 5,6-Dihydrouracil; 5(S)-Hydroperoxyeicosatetraenoic Acid; Cholesta-5,7-Dien-3Beta-Ol; Acetyl-Glycine; Acetyl-L-Lysine; N(2)-Acetyl-L-Ornithine; Acetyl-Threonine; Adipic Acid; 2-Hydroxyadipic Acid; S-Adenosyl-L-Methionine; 19-Hydroxyandrost-4-Ene-3,17-Dione; O-Arachidonoyl Ethanolamine; Biliverdin; (S)-2-Aminobutanoate; N-Acetylmethionine; 13-L-Hydroperoxylinoleic Acid; 5-Hydroxyeicosatetraenoate; Prostaglandin J2; Lipoxin A4; Lipoxin B4; Anandamide; 5,6-Epoxy-8,11,14-eicosatrienoic Acid; 11,12-Epoxyeicosatrienoic Acid; 14,15-Epoxy-5,8,11-Eicosatrienoic Acid; 9,10-Epoxyoctadecenoic acid (9(10)-EpOME); (9Z)-12,13-Epoxyoctadecenoic acid (12(13)-EpOME); 6-Oxo-Prostaglandin F1Alpha; 5Beta-Cholestane-3Alpha,7Alpha,12Alpha,24S,25-Pentol; N-Acetyl-L-Asparagine; Beta-Hydroxy-Beta-Methylbutyrate; 3-O-Methyldopa; 6-Trans-Leukotriene B4 (5S,12R-Dihydroxy-6E,8E,10E,14Z-Eicosatetraenoic Acid); 15-Hydroxy-(8Z,11Z,13E)-Eicosatrienoate; 15-Deoxy-Pgd2; Androsterone Sulfate; 5,12,20-Trihete; 15(S)-(15R)-15-Hydroxyeicosa-5Z,8Z,11Z,13E,17Z-Pentaenoate; Leukotriene B5; 14,15-Dihete; Cortisone; C12:0-Ethanolamide, Didecanoyl Ethanolamide; Dihomo-Gamma-Linolenoyl Ethanolamide; Docosahexaenoyl Ethanolamide; Docosatetraenoyl Ethanolamide (22:4, Delta 7, 10, 13, 16); Dodecanedioic Acid; Elaidic carnitine.

Boundary reactions, extracellular space, both ways: N-Formimidoyl-L-Glutamate; Methylmalonate; Heptadecanoyl Thanolamide (C17:0); Hexadecenoyl Ethanolamide, C16:1-Ethanolamide (Delta 9); Hexadecanediocacid; Homogentisate; Homocarnosine; Homocitrulline; Hexanoyl Coenzyme A (N-C6:0Coenzyme A); W-Carboxy Leukotriene B4; W-Hydroxyl Leukotriene B4; Linoleoyl Ethanolamide; Linoleyl Carnitine; L-Pipecolic Acid; 1-Arachidonoyl Glycerol; 1-Linoleoylglycerol; 1-Oleoylglycerol; 1-Palmitoylglycerol; 1-Stearoylglycerol; (R)-Mevalonate; 1D-Myo-Inositol 1-Phosphate; N-Acetyl-L-Aspartate; N-(Omega)-Hydroxyarginine; Oleoyl Ethanolamide; 1-Arachidonoylglycerophosphoinositol; 1-Palmitoylglycerophosphoinositol; 1-Stearoylglycerophosphoinositol; 2-Linoleoylglycerophosphocholine; 2-Oleoylglycerophosphocholine; 2-Palmitoylglycerophosphocholine; 2-Stearoylglycerophosphocholine; 1-Arachidonoyl-Glycero-3-Phosphocholine; 1-Docosahexaenoylglycerophosphocholine; 1-Eicosadienoylglycerophosphocholine (Delta 11,14); 1-Eicosatrienoylglycerophosphocholine (Delta 11, 14, 17); 1-Heptadecanoylglycerophosphocholine; 1-Linoleoylglycerophosphocholine (Delta 9,12); 1-Myristoylglycerophosphocholine; 1-Pentadecanoylglycerophosphocholine, Sn1-Lpc (15:0); 1-Octadeca-Trienoylglycerophosphocholine, Sn1-Lpc (18:3, Delta 9, 12, 15); 1-Octadeca-Trienoylglycerophosphocholine, Sn1-Lpc (18:3, Delta 6, 9, 12); 1-Nonadecanoylglycerophosphocholine, Sn1-Lpc (19:0); 1-Eicosenoylglycerophosphocholine (Delta 11) ,Sn1-Lpc (20:1); 1-Dihomo-Linolenoylglycerophosphocholine (20:3, Delta 8, 11, 14), Lysopc A C20:3; 1-Eicosatetraenoylglycerophosphocholine (Delta 8, 11, 14, 17), Sn1-Lpc (20:4); 1-Eicosapentenoylglycerophosphocholine (Delta 5, 8, 11, 14, 17), Sn1-Lpc (20:5); 1-Docosatetraenoylglycerophosphocholine (Delta 7, 10, 13, 16), Sn1-Lpc (22:4); 1-Docosapentenoylglycerophosphocholine (Delta 7, 10, 13, 16, 19), Sn1-Lpc (22:5)-W3; 1-Docosapentenoylglycerophosphocholine (Delta 4, 7, 10, 13, 16), Sn1-Lpc (22:5)-W6; 1-Docosahexenoylglycerophosphocholine (Delta 4, 7, 10, 13, 16, 19), Sn1-Lpc (22:6); 1-Lignocericylglycerophosphocholine (24:0), Lysopc A C24; Lysopc A C26:1 (Delta 5); Lysopc A C28:0; Lysopc A C28:1 (Delta 5); 1-Oleoylglycerophosphocholine (Delta 9); 1-Palmitoylglycerophosphocholine; 1-Palmitoleoylglycerophosphocholine (Delta 9); 1-Stearoylglycerophosphocholine; Erythro-5-Hydroxy-L-Lysine; 1-Didecanoylglycerophosphoethanolamine (C12:0 Pe); 1-Tridecanoylglycerophosphoethanolamine (C13:0 Pe); 1-Myristoylglycerophosphoethanolamine (C14:0 Pe); 1-Pentadecanoylglycerophosphoethanolamine (C15:0 Pe); 1-Hexadecenoylglycerophosphoethanolamine (C16:1 Pe, Delta 9); 1-Heptadecanoylglycerophosphoethanolamine (C17:0 Pe); 1-Eicosatrienoylglycerophosphoethanolamine (Delta 11, 14, 17), Lpe (20:3); 1-Docosatetraenoyglycerophosphoethanolamine (22:4, Delta 7, 10, 13, 16); 1-Docosahexenoylglyceroethanolamine (Delta 4, 7, 10, 13, 16, 19), Lpe (22:6); 2-Linoleoylglycerophosphoethanolamine; 1-Arachidonoyl-Sn-Glycero-3-Phosphoethanolamine; 1-Dihomo-Linolenoylglycerophosphoethanolamine (20:3, Delta 8, 11, 14); 1-Linoleoylglycerophosphoethanolamine (Delta 9,12); Pentadecanoyl Thanolamide (C15:0); 1-Oleoylglycerophosphoethanolamine (Delta 9); 1-Palmitoylglycerophosphoethanolamine; 1-Stearoylglycerophosphoethanolamine; Palmitoylethanolamide; L-Saccharopinate; Sebacicacid; Sm (D18:0/24:1), Sphingomyelin; Sm (D18:1/14:0), Sphingomyelin; Sm (D18:1/15:0), Sphingomyelin; Sm (D18:1/16:0), Sphingomyelin; Sm (D18:1/16:1), Sphingomyelin; Sm (D18:1/17:0), Sphingomyelin; Sm (D18:1/18:0), Sphingomyelin; Sm (D18:1/18:1), Sphingomyelin; Sm (D18:1/20:0), Sphingomyelin; Sm (D18:1/20:1), Sphingomyelin; Sm (D18:1/21:0), Sphingomyelin; Sm (D18:1/22:0), Sphingomyelin; Sm (D18:1/22:1), Sphingomyelin; Sm (D18:1/23:0), Sphingomyelin; Sm (D18:0/24:0), Sphingomyelin; Sm (D18:0/25:0), Sphingomyelin; Stearoyl Ethanolamide; Suberic Acid; Cia-5,8, Tetradecadienoic Acid; C14:0-Ethanolamide, Tetradecanoyl Ethanolamide; L-Threonate; N6,N6,N6-Trimethyl-L-Lysine; Tridecanoyl Thanolamide (C13:0); Tetradecenoylcarnitine(5); Thromboxane B2; Urocanate; W-Hydroxyl Arachidonic Acid; 1-Vaccenoyl-Cholesterol, Cholesterol-Ester (18:1, Delta 11); 1-Linoleoyl-Cholesterol, Cholesterol-Ester (18:2, Delta 9, 12); 1-Gamma-Linolenoyl-Cholesterol, Cholesterol-Ester (18:3, Delta 6, 9, 12); Cholesteryl Arachidonate, Cholesterol-Ester (20:4, Delta 5,8,11,14); 1-Timnodnoyl-Cholesterol, Cholesterol-Ester (20:5, Delta 5,8,11,14,17); Cholesteryl Docosahexanoate, Cholesterol-Ester (22:6, Delta 4,7,10,13,16,19); Acetyl Isoleucine (Chemspider Id: 9964364); N-Acetylleucine; Acetylhomoserine; Phenylacetylglycine; Estriol; 3-(3-Hydroxy-Phenyl)Propionate; 3-Methoxytyramine; 5-Amino-4-Oxopentanoate; D-Arabitol; N-Acetyl-L-Glutamate; Allantoin; 11-Cis-Eicosenoate; Dodecanoic Acid; D-Glycerate; Glycerol 2-Phosphate; Glycolate; L-Cysteic Acid; Oxaloacetate; Phenylacetate; Phenyllactate; O-Phospho-L-Serine; 9E-Tetradecenoic Acid (N-C14:1); N-Benzoylglycinate; Phenylacetylglycine; Benzoate; P-Cresol; P-Cresol Sulfate; L-Normetanephrine; Metanephrine; 16Alpha-Hydroxyestrone; Retinal; Maltotetraose; 1-Methylnicotinamide; L-Prolinylglycine; 6,7-Dihydrobiopterin; 5,6,7,8-Tetrahydrobiopterin; Adenosine-5'-Diphosphate-Ribose; Alanyl-Arginyl-Cysteine.